Terfenadine
Rattus norvegicus, Comparative Toxicogenomics Database, MeSH D016593

Terfenadine results in increased activity of protein:
- Casp3, Casp8, Casp9 (PMID 15288570)

Interactions in context:
- Terfenadine results in decreased activity of [KCNJ11 protein binds to ABCC8 protein] (PMID 10928959)

Effects on cell and tissue processes:
- Terfenadine results in increased apoptotic DNA fragmentation, in Thymocytes (PMID 15288570)
- Terfenadine results in increased apoptotic process, in Thymocytes (PMID 15288570)
- Terfenadine results in decreased regulation of mitochondrial membrane potential, in Thymocytes (PMID 15288570)
